A human disease entry

[Pathogens]
  Tunga penetrans

This disease is Tungiasis.
KEGG disease H01179
Also called: Chigoe flea
Category: Parasitic infectious disease

Tungiasis is a tropical ectoparasitosis caused by the permanent penetration of the female flea Tunga penetrans into the skin of its host. It is prevalent where people live in extreme poverty, occurring in many Latin American and African countries. The contamination occurs when walking barefoot in the sand.

[Classification]
  Human diseases in ICD-11 classification > 01 Certain infectious or parasitic diseases > Parasitic diseases > Infestations by ectoparasites > 1G05  Tungiasis
  Genome-based classification of infectious diseases > Parasitic infections (animals) > Infections caused by arthropods

[Comment]
  Another species, Tunga trimamillata, recently described in Ecuador and Peru, can parasite humans.

[Cross-references]
  ICD-11: 1G05
  MeSH: D058285

[References]
  Lefebvre M et al. Tungiasis: a poorly documented tropical dermatosis. Med Mal Infect 41:465-8 (2011) doi:10.1016/j.medmal.2011.05.007
  Heukelbach J et al. Tungiasis: a neglected health problem of poor communities. Trop Med Int Health 6:267-72 (2001) doi:10.1046/j.1365-3156.2001.00716.x
  Heukelbach J. Tungiasis. Rev Inst Med Trop Sao Paulo 47:307-13 (2005) doi:10.1590/s0036-46652005000600001
  Cestari TF et al. Tungiasis and myiasis. Clin Dermatol 25:158-64 (2007) doi:10.1016/j.clindermatol.2006.05.004
